A lipid-related gene of Saccharomyces cerevisiae S288c (LIPID MAPS Proteome Database).

EC Number: 1.2.1.12
Catalytic Activity: D-glyceraldehyde 3-phosphate + phosphate + NAD(+) = 3-phospho-D-glyceroyl phosphate + NADH. {ECO:0000255 PROSITE-ProRule:PRU10009}.
Pathway: Carbohydrate degradation; glycolysis; pyruvate from D- glyceraldehyde 3-phosphate: step 1/5.
Similarity: Belongs to the glyceraldehyde-3-phosphate dehydrogenase family. {ECO:0000305}.
Subcellular Location: Cytoplasm.
Subunit: Homotetramer.
KEGG pathways: Biosynthesis of amino acids; Carbon metabolism; Glycolysis / Gluconeogenesis
GO function: glyceraldehyde-3-phosphate dehydrogenase (NAD+) (phosphorylating) activity (IDA); NAD binding (IEA); NADP binding (IEA)
GO process: apoptotic process (IMP); gluconeogenesis (IEP); glycolytic process (IEP); reactive oxygen species metabolic process (IMP)
GO component: cytoplasm (IDA); fungal-type cell wall (IDA); lipid particle (IDA); mitochondrion (IDA)
Domains: Glyceraldehyde 3-phosphate dehydrogenase, NAD(P) binding domain; Glyceraldehyde 3-phosphate dehydrogenase, active site; Glyceraldehyde 3-phosphate dehydrogenase, catalytic domain; Glyceraldehyde-3-phosphate dehydrogenase, type I; Glyceraldehyde/Erythrose phosphate dehydrogenase family; NAD(P)-binding domain

This is TDH2, glyceraldehyde-3-phosphate dehydrogenase (phosphorylating) TDH2 (Saccharomyces cerevisiae S288c).